Kinetic measurements of one enzymatic reaction
Homo sapiens: Serine endopeptidases (EC 3.4.21), KLK6 (Q92876). Source: Substrate specificity of human kallikrein 6: salt and glycosaminoglycan activation effects (PMID 16321973).
  forward direction; recombinant; pH 7.5, 37 °C; concentration(2-Aminobenzoyl-KLRSIKQ-N-(2,4-dinitrophenyl)ethylenediamine) 1e-07 to 1e-05 M, kcat 8.6 s^-1, kcat/Km(2-Aminobenzoyl-KLRSIKQ-N-(2,4-dinitrophenyl)ethylenediamine) 3.583e+06 M^-1 s^-1, concentration(unknown compound) 7.5e-09 to 1.5e-08 M, Km(2-Aminobenzoyl-KLRSIKQ-N-(2,4-dinitrophenyl)ethylenediamine) 2.4e-06 M
  forward direction; recombinant; pH 9, 37 °C; concentration(unknown compound) 7.5e-09 to 1.5e-08 M, concentration(2-Aminobenzoyl-KLRSIKQ-N-(2,4-dinitrophenyl)ethylenediamine) 1e-07 to 1e-05 M, kcat 1.2 s^-1, Km(2-Aminobenzoyl-KLRSIKQ-N-(2,4-dinitrophenyl)ethylenediamine) 3.6e-06 M, kcat/Km(2-Aminobenzoyl-KLRSIKQ-N-(2,4-dinitrophenyl)ethylenediamine) 3.33e+05 M^-1 s^-1

Reaction: H2O + 2-Aminobenzoyl-KLRSIKQ-N-(2,4-dinitrophenyl)ethylenediamine <-> 2-Aminobenzoyl-KLR + SIKQ-N-(2,4-dinitrophenyl)ethylenediamine (SABIO-RK)